# S-adenosyl-L-methionine:dTDP-4-oxo-2,6-dideoxy-L-mannose 3-C-methyltransferase
KEGG reaction R06435

[Equation]
dTDP-4-oxo-2,6-dideoxy-L-mannose + S-Adenosyl-L-methionine <=> dTDP-3-methyl-4-oxo-2,6-dideoxy-L-glucose + S-Adenosyl-L-homocysteine + H+

[Pathways]
Polyketide sugar unit biosynthesis
Biosynthesis of antibiotics

[Enzymes]
(EC 2.1.1.-)

[Orthologs]
NDP-4-keto-2,6-dideoxyhexose 3-C-methyltransferase (eryBIII, tylCIII, K13317)

[Comment]
3-C-methyltransferase,EryB3
